C1x-C2b:*-*:C1x+C1z-C1b+C2c; C1z-C2c:O2x-*:C1a+C1b+C1x-C1a+C1b+C2b; O2x-O1a:C1z-*:C8y-C8y
KEGG reaction class RC01911 (atom-type changes at the reaction centre, the different atoms and the matched atoms)

Substrate-product pairs:
gamma-Tocopherol / 2,3-Dimethyl-5-phytylquinol
delta-Tocopherol / 2-Methyl-6-phytylquinol
gamma-Tocotrienol / 6-Geranylgeranyl-2,3-dimethylbenzene-1,4-diol
delta-Tocotrienol / 6-Geranylgeranyl-2-methylbenzene-1,4-diol

Reactions:
2,3-Dimethyl-5-phytylquinol <=> gamma-Tocopherol (R07502)
2-Methyl-6-phytylquinol <=> delta-Tocopherol (R07503)
delta-Tocotrienol <=> 6-Geranylgeranyl-2-methylbenzene-1,4-diol (R10623)
gamma-Tocotrienol <=> 6-Geranylgeranyl-2,3-dimethylbenzene-1,4-diol (R10624)

Pathways:
Ubiquinone and other terpenoid-quinone biosynthesis (rn00130)
Metabolic pathways (rn01100)
Biosynthesis of secondary metabolites (rn01110)
Biosynthesis of cofactors (rn01240)

Orthologs:
tocopherol cyclase [EC:5.5.1.24] (K09834)
